One subsystem of iMM1415, a genome-scale metabolic model of Mus musculus: 11 reactions and 22 genes.

reaction | equation | compartment | EC | gene rule | PMID
Histidase r | L-Histidine → Ammonium + Urocanate C6H5N2O2 | cytosol | 4.3.1.3 | Hal | -
Urocanase | H2O + Urocanate C6H5N2O2 → 4-Imidazolone-5-propanoate | cytosol | 4.2.1.49 | Uroc1 | -
Imidazolonepropionase | 4-Imidazolone-5-propanoate + H2O → N-Formimidoyl-L-glutamate + H+ | cytosol | 3.5.2.7 | - | -
Formimidoyltransferase cyclodeaminase | N-Formimidoyl-L-glutamate + H+ + 5,6,7,8-Tetrahydrofolate → 5-Formiminotetrahydrofolate + L-Glutamate | cytosol | 4.3.1.4, 2.1.2.5 | Ftcd or Ftcd | -
Histidine decarboxylase | H+ + L-Histidine → CO2 + Histamine extracellular | cytosol | 4.1.1.22, 4.1.1.28 | Ddc or Hdc | -
HISTASE | H2O + Histamine extracellular + O2 → Hydrogen peroxide + Imidazole-4-acetaldehyde + Ammonium | cytosol | 1.4.3.22, 1.4.3.6 | Aoc1 or Aoc2 or Aoc2 | -
Imidazole acetaldeyde dehydrogenase | H2O + Imidazole-4-acetaldehyde + NAD+ → 2 H+ + Imidazole-4-acetate + NADH | cytosol | 1.2.1.3 | Aldh1a1 or Aldh1a2 or Aldh3a2 or Aldh1a2 or Aldh9a1 or Aldh7a1 or Aldh1a2 | -
S-Adenosyl-L-methionine:histamine N-tele-methyltransferase | S-Adenosyl-L-methionine + Histamine extracellular → S-Adenosyl-L-homocysteine + H+ + N-Methylhistamine | cytosol | 2.1.1.8 | Hnmt | -
N-Methylhistamine:oxygen oxidoreductase (deaminating) | H2O + N-Methylhistamine + O2 → 3-Methylimidazole acetaldehyde + Hydrogen peroxide + Ammonium | cytosol | - | Aoc1 or Aoc2 or Aoc3 or Aoc2 | -
3-Methylimidazole acetaldehyde:NAD+ oxidoreductase | 3-Methylimidazole acetaldehyde + H2O + NAD+ → 3-Methylimidazoleacetic acid + 2 H+ + NADH | cytosol | - | Aldh3a1 or Aldh3b1 or Maob or 222 or Aldh1a3 | -
Imidazole acetaldeyde dehydrogenase (mito) | H2O + Imidazole-4-acetaldehyde + NAD+ → 2 H+ + Imidazole-4-acetate + NADH | mitochondria | 1.2.1.3 | Aldh1b1 or Aldh4a1 or Aldh2 or Aldh4a1 | -

Genes: Ftcd, Hal, Ddc, Hdc, Aoc1, Aoc2, Aldh1b1, Aldh4a1, Aldh2, Aldh1a1, Aldh1a2, Aldh3a2, Aldh9a1, Aldh7a1, Aldh3a1, Aldh3b1, Maob, 222, Aldh1a3, Aoc3, Hnmt, Uroc1

Subsystem: Histidine Metabolism